Pathway figure: Modification of mesenchymal stem cells by HMGB1 promotes the activity of Cav3.2 T-type calcium channel via PKA/Beta-catenin/Gamma-cystathionase pathway
Paper: Modification of mesenchymal stem cells by HMGB1 promotes the activity of Cav3.2 T-type calcium channel via PKA/β-catenin/γ-cystathionase pathway. Hao Wu, et al. Stem Cell Res Ther. 2022;13:4. PMC8744322, F7
Candidate Homo sapiens genes, from OCR of the figure and alias matching: HMGB1, CTNNB1, GSK3B, CTH

Caption: Illustration of mechanisms that HMGB1 modification improves the mobility of mesenchymal stem cells. HMGB1 activates cAMP/PKA to stabilize β-catenin by phosphorylation of GSK3β and β-catenin at Ser675, enabling β-catenin to accumulate intracellularly and translocate into the nucleus. The CTH promoter is thereafter activated by interaction of β-catenin with TCF/LEF, stimulating gene transcription. Cytoplasmic CTH catalyzes endogenous production of hydrogen sulfide from organic sulfide substrates like cystathionine. The Cav 3.2 T-type calcium channel is activated by hydrogen sulfide to drive extracellular calcium influx, and calcium signaling pathway is subsequently activated to promote cell mobility. Besides, HMGB1 presumably interacts with CTH to inhibit the catalysis of hydrogen sulfide production when it is oxidized by oxidative stress
